Pathway figure: Mechanism of cold-induced mobilization of A2C-AR
Paper: Cold responses and hormonal echoes: a comprehensive view of Raynaud’s vascular dysfunction. Manal Fardoun, et al. Inflammopharmacology. 2025 Jun 12;33(7). PMC12354549, F1

Caption: A Mechanism of cold-induced mobilization of α2C-AR. The mitochondria in arteriolar VSMCs act as thermo-sensors, and release ROS in response to cold. ROS then activates the Rho/ROCK signaling pathway leading to the filamin engagement and actin filament rearrangement. This cytoskeletal architectural change facilitates the trafficking of α2C-AR from the Golgi/ER to the cell surface. B GPER mediates estrogen-induced α2C-AR upregulation through the cAMP/EPAC/JNK/AP-1 pathway. Estrogen, via binding to its membrane receptor, GPER, increases levels of cAMP, which then activates Epac and, in turn, Rap. This active Rap then induces JNK phosphorylation, leading to the dimerization of the c-Fos and c-Jun to form the AP-1 transcription factor, which binds to AP-1 site in the α2C-AR promoter and initiates transcription
